Porphyrin and chlorophyll metabolism in Acinetobacter baumannii AYE
Subsystem of iCN718, a genome-scale metabolic model of Acinetobacter baumannii AYE. It holds 20 reactions and 14 genes.

reaction | equation | compartment | EC | gene rule | PMID
Glutamyl-tRNA reductase | L-Glutamyl-tRNA(Glu) + H+ + NADPH => L-Glutamate 1-semialdehyde + NADP+ + TRNA (Glu) | cytosol | 1.2.1.70 | ABAYE_RS14820 | -
Glutamate-1-semialdehyde aminotransferase | L-Glutamate 1-semialdehyde => 5-Amino-4-oxopentanoate | cytosol | 5.4.3.8 | ABAYE_RS05520 | -
Porphobilinogen synthase | 2 5-Amino-4-oxopentanoate => 2 H2O + H+ + Porphobilinogen | cytosol | 4.2.1.24 | ABAYE_RS14480 | -
Hydroxymethylbilane synthase | H2O + 4 Porphobilinogen => Hydroxymethylbilane + 4 Ammonium | cytosol | 2.5.1.61, 4.3.1.8 | ABAYE_RS17455 | -
Uroporphyrinogen-III synthase | Hydroxymethylbilane => H2O + Uroporphyrinogen III | cytosol | 4.2.1.75 | ABAYE_RS17450 | -
Uroporphyrinogen methyltransferase | 2 S-Adenosyl-L-methionine + Uroporphyrinogen III <=> 2 S-Adenosyl-L-homocysteine + Dihydrosirohydrochlorin + H+ | cytosol | 2.1.1.107 | ABAYE_RS04340 | -
PC2DHG | Dihydrosirohydrochlorin + H+ + NADP+ => NADPH + Sirohydrochlorin | cytosol | - | ABAYE_RS04340 | -
Sirohydrochlorin ferrochelatase | Fe2+ + Sirohydrochlorin => 3 H+ + Siroheme C42H36FeN4O16 | cytosol | 4.99.1.4 | ABAYE_RS04340 | -
Uroporphyrinogen decarboxylase (uroporphyrinogen III) | 4 H+ + Uroporphyrinogen III => 4 CO2 + Coproporphyrinogen III | cytosol | 4.1.1.37 | ABAYE_RS05970 | -
Oxygen Independent coproporphyrinogen-III oxidase | 2 S-Adenosyl-L-methionine + Coproporphyrinogen III => 2 CO2 + 2 5'-Deoxyadenosine + 2 L-Methionine + Protoporphyrinogen IX | cytosol | 1.3.98.3, 1.3.99.22 | ABAYE_RS03905 or ABAYE_RS16805 | -
Uroporphyrinogen decarboxylase (uroporphyrinogen I) | 4 H+ + Uroporphyrinogen I <=> 4 CO2 + Coproporphyrinogen I | cytosol | 4.1.1.37 | ABAYE_RS05970 | -
Ferrochelatase | Fe2+ + Protoporphyrin => 2 H+ + Protoheme C34H30FeN4O4 | cytosol | 4.99.1.1 | ABAYE_RS16875 | -
Heme O synthase | Farnesyl diphosphate + H2O + Protoheme C34H30FeN4O4 <=> Heme O C49H56FeN4O5 + Diphosphate | cytosol | 2.5.1.- | ABAYE_RS07335 | -
Cob(I)yrinic acid a,c-diamide adenosyltransferase | ATP C10H12N5O13P3 + Cob(I)yrinate a,c diamide + H+ <=> Adenosyl cobyrinate diamide + Inorganic triphosphate | cytosol | 2.5.1.17 | ABAYE_RS03570 | -
Cobinamide adenyltransferase | ATP C10H12N5O13P3 + Cobinamide + H+ <=> Adenosyl cobinamide + Inorganic triphosphate | cytosol | 2.5.1.17 | ABAYE_RS03570 | -
Adenosyl cobinamide kinase | Adenosyl cobinamide + ATP C10H12N5O13P3 => Adenosyl cobinamide phosphate + ADP C10H12N5O10P2 + H+ | cytosol | 2.7.1.156 | ABAYE_RS10200 | -
Adenosyl cobinamide phosphate guanyltransferase | Adenosyl cobinamide phosphate + GTP C10H12N5O14P3 + H+ => Adenosine-GDP-cobinamide + Diphosphate | cytosol | 2.7.7.62 | ABAYE_RS10200 | -
Adenosylcobalamin 5'-phosphate synthase | Adenosine-GDP-cobinamide + N1-(alpha-D-ribosyl)-5,6-dimethylbenzimidazole => Adenosylcobalamin + GMP C10H12N5O8P + H+ | cytosol | 2.7.8.26 | ABAYE_RS10180 | -
GDOCBIK | Adenosyl cobinamide + GTP C10H12N5O14P3 => Adenosyl cobinamide phosphate + GDP C10H12N5O11P2 + H+ | cytosol | - | ABAYE_RS10200 | -
Cob(I)alamin adenosyltransferase | ATP C10H12N5O13P3 + Cob(I)alamin + H+ => Adenosylcobalamin + Inorganic triphosphate | cytosol | 2.5.1.17 | ABAYE_RS03570 | -